Pathway: (R)-pantothenate biosynthesis
Organism: Corynebacterium jeikeium (strain K411)

Class: Cofactor biosynthesis

Sub-pathway: (R)-pantoate from 3-methyl-2-oxobutanoate
Step 1 of 2: 3-methyl-2-oxobutanoate hydroxymethyltransferase, gene panB (jk0674), UniProt Q4JWH1, EC 2.1.2.11
  (6R)-5,10-methylene-5,6,7,8-tetrahydrofolate + 3-methyl-2-oxobutanoate + H2O = 2-dehydropantoate + (6S)-5,6,7,8-tetrahydrofolate [RHEA:11824]
  Cofactors: Mg(2+)
  Location: Cytoplasm
  Function: Catalyzes the reversible reaction in which hydroxymethyl group from 5,10-methylenetetrahydrofolate is transferred onto alpha-ketoisovalerate to form ketopantoate.
  Evidence for the pathway: by sequence model

Sub-pathway: beta-alanine from L-aspartate
Step 1 of 1: Aspartate 1-decarboxylase, gene panD (jk0292), UniProt Q4JXL3, EC 4.1.1.11
  L-aspartate + H(+) = beta-alanine + CO2 [RHEA:19497]
  Cofactors: pyruvate
  Location: Cytoplasm
  Evidence for the pathway: by sequence model

Sub-pathway: (R)-pantothenate from (R)-pantoate and beta-alanine
Step 1 of 1: Pantothenate synthetase, gene panC (jk0286), UniProt Q4JXL9, EC 6.3.2.1
  (R)-pantoate + beta-alanine + ATP = (R)-pantothenate + AMP + diphosphate + H(+) [RHEA:10912]
  Location: Cytoplasm
  Evidence for the pathway: by sequence model
